A KEGG ortholog group

## Pathways
- Viral protein interaction with cytokine and cytokine receptor (ko04061)

## Networks
- Cytokine-cytokine receptor interaction (viruses) (nt06150)
- MOCV1 MC53L/54L to IL18R signaling (N01270)

## Functional classification
- KEGG Orthology (KO) > Brite Hierarchies > Viral protein families > Viral proteins
- Viral proteins > dsDNA viruses > Molluscum contagiosum virus

Name of this ortholog: MOCV1 interleukin 18 binding protein
KEGG ortholog K23391
Symbol: MC053L, MC054L

## Cross-references
- GO: 0042007

## References
- Xiang Y and Moss B. IL-18 binding and inhibition of interferon gamma induction by human poxvirus-encoded proteins. Proc Natl Acad Sci U S A 96:11537-42 (1999) doi:10.1073/pnas.96.20.11537
